PLCL1, phospholipase C-like 1 (Macaca mulatta)

Lipid-related gene in the LIPID MAPS Proteome Database (LMP014616). Gene ID 698200. UniProt H9ERR5.

Map Location: chromosome:12
EC Number: 3.1.4.11
Catalytic Activity: 1-phosphatidyl-1D-myo-inositol 4,5- bisphosphate + H(2)O = 1D-myo-inositol 1,4,5-trisphosphate + diacylglycerol.
Similarity: Contains 1 C2 domain.
Similarity: Contains 1 PH domain.
Similarity: Contains 1 PI-PLC X-box domain.
Similarity: Contains 1 PI-PLC Y-box domain.
Similarity: Contains C2 domain.
Similarity: Contains Cdomain.
Similarity: Contains PH domain.
Similarity: Contains PI-PLC X-box domain.
Similarity: Contains PI-PLC Y-box domain.
KEGG pathways: GABAergic synapse
GO function: calcium ion binding (IEA); inositol 1,4,5 trisphosphate binding (IEA); phosphatidylinositol phospholipase C activity (IEA); signal transducer activity (IEA)
GO process: gamma-aminobutyric acid signaling pathway (IEA); intracellular signal transduction (IEA); lipid catabolic process (IEA); positive regulation of receptor binding (IEA); regulation of peptidyl-serine phosphorylation (IEA); regulation of synaptic transmission, GABAergic (IEA)
GO component: plasma membrane (IEA)
Domains: C2 domain; EF-hand domain pair; Inactive phospholipase C-like protein 1; PLC-like phosphodiesterase, TIM beta/alpha-barrel domain; Phosphoinositide phospholipase C family; Phospholipase C, phosphatidylinositol-specific , X domain; Phospholipase C, phosphatidylinositol-specific, Y domain; Phospholipase C, phosphoinositol-specific, EF-hand-like; Pleckstrin homology domain; Pleckstrin homology-like domain